Possible Homo sapiens genes, matched automatically to the figure's text: SUMO1, SMAD3, FKBP4, NFKBIA, NCOA2, GRIP1

Caption: Association between the gene list and known processes pathways reveals a role for Glucocorticoids. These are commonly used for the suppression of inflammation in chronic inflammatory diseases. The convergent evidence across the top‐ranking canonical, network and process pathway suggest a role for NRI in the modulation of inflammatory responses. [Color figure can be viewed at wileyonlinelibrary.com].
Paper: Highly polygenic architecture of antidepressant treatment response: Comparative analysis of SSRI and NRI treatment in an animal model of depression. Karim Malki, et al. Am J Med Genet B Neuropsychiatr Genet. 2017 Apr;174(3):235-250. PMC5434854, F3
Pathway figure: Association between the gene list and known processes pathways reveals a role for Glucocorticoids
